Reduced-2-4Fe-4S-Ferredoxins (cpd28062) in ModelSEED biochemistry

formula Fe4R16S4, charge 10; SMILES *[*][Fe+2]1([*]*)[S][Fe+3]([*]*)([*]*)[S]1.*[*][Fe+2]1([*]*)[S][Fe+3]([*]*)([*]*)[S]1

Synonyms: a reduced 2[4Fe-4s] ferredoxin

MetaCyc Reduced-2-4Fe-4S-Ferredoxins

Formed in:
- H2O + Benzoyl-CoA + Oxidized-2-4Fe-4S-Ferredoxins <=> 2 H+ + 4-Hydroxybenzoyl-CoA + Reduced-2-4Fe-4S-Ferredoxins (rxn42441, EC 1.3.7.9)
Consumed in:
- NAD + H+ + Reduced-2-4Fe-4S-Ferredoxins <=> NADH + Oxidized-2-4Fe-4S-Ferredoxins (rxn22825, EC 1.18.1.3)